Organism: Bacteroides cellulosilyticus DSM 14838
Source: RegPrecise 3
Regulator type: Transcription factor
Regulation mode: activator (repressor)
Size: 6 genes in 1 operons
Method: comparative genomics reconstruction; positions are relative to the first gene's start codon

Regulated operons:
Operon BVU_0840-susC_Ara-6-susC_Ara-6-BVU_0843-bgaL-abnX
  Site: TGCAAGATTT-(12)-TGCAAGATTT at -132 (score 9.8)
  BVU_0840 (BACCELL_01905): Conserved hypothetical protein, presumably involved in arabinogalactan utilization
  susC_Ara-6 (BACCELL_01906): TonB-dependent outer membrane transporter of arabinan oligosaccharides
  susC_Ara-6 (BACCELL_01907): Outer membrane polysaccharide binding protein for arabinan oligosaccharides
  BVU_0843 (BACCELL_01908): Predicted endo-beta-1,6-galactanase
  bgaL (BACCELL_01909): Beta-galactosidase
  abnX (BACCELL_01910): Putabtive arabinosidase, GH30 family

Regulon: HTCS_Ara-2 regulon
Biological process: Arabinan utilization
Effector: Pectic galactan
Regulator family: [Other]
Regulator locus tag: BACCELL_01904
Regulog: HTCS_Ara-2 - Bacteroidaceae
